Pathway figure: FAK-deleted keratinocytes demonstrate alterations in key mechanotransduction and collagen signaling pathways
Paper: The Role of Focal Adhesion Kinase in Keratinocyte Fibrogenic Gene Expression. Michael Januszyk, et al. Int J Mol Sci. 2017 Sep;18(9):1915. PMC5618564, F2
Possible Homo sapiens genes, matched automatically to the figure's text: MMP1, GPI, TRIM72

Caption: FAK-deleted keratinocytes demonstrate alterations in key mechanotransduction and collagen signaling pathways. The top scoring Ingenuity Pathway Analysis (IPA)-constructed transcriptome network generated from genes significantly up-regulated (grey) and down-regulated (black) in FAK-deleted keratinocytes compared to WT cells were merged using IPA’s Ingenuity Knowledge Base, creating a super-network centered on the FAK-AKT-ERK axis. Direct relationships are indicated by solid lines, and dashed lines represent indirect relationships. Known relationships among molecules across the original two networks are represented in magenta. * denotes FAK (PTK2).
